Glyoxylate cycle in Coprinopsis cinerea (Inky cap fungus) (Hormographiella aspergillata)

Class: Carbohydrate metabolism

Sub-pathway: (S)-malate from isocitrate
Step 1 of 2: Isocitrate lyase, gene ACU-7, UniProt O13439, EC 4.1.3.1, 4.1.3.30
  D-threo-isocitrate = glyoxylate + succinate [RHEA:13245]
  (2S,3R)-3-hydroxybutane-1,2,3-tricarboxylate = pyruvate + succinate [RHEA:16809]
  Cofactors: Mg(2+)
  Location: Glyoxysome
